Reaction: (3E)-octenoyl-CoA (MNXM1093464) = (2E)-octenoyl-CoA (MNXM1106007)
Not balanced or not checked.
Compounds:
- (3E)-octenoyl-CoA (MNXM1093464; biggM:oc3coa)
- (2E)-octenoyl-CoA (MNXM1106007; chebi:62242), C29H44N7O17P3S, charge -4, SMILES CCCCC/C=C/C(=O)SCCNC(=O)CCNC(=O)[C@H](O)C(C)(C)COP(=O)([O-])OP(=O)([O-])OC[C@H]1O[C@@H](N2C=NC3=C2N=CN=C3N)[C@H](O)[C@@H]1OP(=O)([O-])[O-]

The same reaction in each source database:
- BiGG: Trans-Oct-2-enoyl-CoA = (3E)-octenoyl-CoA

Names: Delta-3(Z)-Delta-2(E)-enoyl-CoA isomerase (8:1(3E))

Source identifiers: BiGG ECOAI81_3E_m
MetaNetX MNXR156129
